# anthraniloyl-CoA anthraniloyltransferase
KEGG ortholog K18003
Symbol: pqsD
EC: 2.3.1.262

Reactions catalysed
Anthraniloyl-CoA + L-Cysteinyl-protein <=> S-Anthraniloyl-L-cysteinyl-protein + CoA (R11586)
S-Anthraniloyl-L-cysteinyl-protein + Malonyl-CoA <=> (2-Aminobenzoyl)acetyl-CoA + CO2 + S-Anthraniloyl-L-cysteinyl-protein (R11587)
Anthraniloyl-CoA + Malonyl-CoA <=> (2-Aminobenzoyl)acetyl-CoA + CoA + CO2 (R11588)

Pathways
Phenazine biosynthesis (map00405)
Metabolic pathways (map01100)
Biosynthesis of secondary metabolites (map01110)
Quorum sensing (map02024)
Biofilm formation - Pseudomonas aeruginosa (map02025)

Modules
PQS (Pseudomonas quinolone signal) biosynthesis, anthranilate (+ octanoyl-CoA) => HHQ => PQS (M01065)

Functional classification
Enzymes > 2. Transferases > 2.3  Acyltransferases > 2.3.1  Transferring groups other than aminoacyl groups > 2.3.1.262  anthraniloyl-CoA anthraniloyltransferase

Genes in model organisms
Pseudomonas aeruginosa PAO1: pqsD

Cross-references
COG: COG0332

References
Zhang YM et al. PqsD is responsible for the synthesis of 2,4-dihydroxyquinoline, an extracellular metabolite produced by Pseudomonas aeruginosa. J Biol Chem 283:28788-94 (2008) doi:10.1074/jbc.M804555200
